A compound

Properties:
* Formula: C17H26N6O15P2
* Exact mass: 616.0931
* Mol weight: 616.37

Reactions:
* 10-Formyltetrahydrofolate + GDP-4-amino-4,6-dideoxy-alpha-D-mannose <=> Tetrahydrofolate + this compound (R12790, EC 2.1.2.14)

Pathways:
* O-Antigen nucleotide sugar biosynthesis (map00541)
* Metabolic pathways (map01100)
* Biosynthesis of nucleotide sugars (map01250)

Modules:
* GDP-D-Rha4NFormyl biosynthesis, GDP-Man => GDP-D-Rha4N => GDP-D-Rha4NFormyl (M01034)

Classification:
* Nucleotide sugars [br08020.html] > Monosaccharides vs nucleotides

This compound is GDP-N-formyl-alpha-D-perosamine.
KEGG compound C22397
Also called: GDP-4-formylamino-4,6-dideoxy-alpha-D-mannose

Cross-references:
* PubChem: 497619757
